Organism: Saccharomyces cerevisiae S288C

Components:
RQT4 (RQC trigger complex subunit RQT4, UniProt P36119)
CUE3 (RQC trigger complex subunit CUE3, UniProt P53137)
SLH1 (RQC trigger complex helicase SLH1, UniProt P53327)

EC: 3.6.4.13
Rhea reactions: RHEA:13065
EMDB maps: EMD-3735, EMD-3736, EMD-3734
Evidence: physical interaction evidence used in manual assertion (ECO:0000353); emdb:EMD-3732
References: PMID 28223409, PMID 28757607

Complex: RQT ribosome-associated quality control trigger complex
Complex Portal accession: CPX-6643
Also called: ASC-1 complex

Recognizes ubiquitinated stalled ribosomes and induces subunit dissociation to facilitate the ribosome-associated quality control (RQC) pathway. The complex associates with E3 ubiquitin-ligase HEL2 (Q05580)-ribosome complexes and required for the primary steps of RQC. The ubiquitin-binding activity of RQT3 and ATPase activity of CUE3 were crucial to trigger RQC.by the RQC complex (CPX-3265).

Gene Ontology: 3'-5' DNA helicase activity (GO:0043138); ribosome disassembly (GO:0032790); ATP binding (GO:0005524); ribosome-associated ubiquitin-dependent protein catabolic process (GO:1990116)